EC 2.1.1.139: 3'-demethylstaurosporine O-methyltransferase (BRENDA)
Reaction: S-adenosyl-L-methionine + 3'-demethylstaurosporine = S-adenosyl-L-homocysteine + staurosporine
Class: Transferases > Transferring one-carbon groups > Methyltransferases
Synonyms: 3'-demethoxy-3'-hydroxystaurosporine O-methyltransferase, staurosporine synthase
KEGG pathways: Biosynthesis of secondary metabolites
MetaCyc pathways: staurosporine biosynthesis

Protein in Streptomyces longisporoflavus: studied in [Weidner 1998]
Natural substrates and products in Streptomyces longisporoflavus: S-adenosyl-L-methionine + 3'-demethylstaurosporine -> S-adenosyl-L-homocysteine + staurosporine [Weidner 1998]
Activators (+) in Streptomyces longisporoflavus: tryptophan (2fold increase at 0.2 mM) [Weidner 1998]
Inhibitors (-) in Streptomyces longisporoflavus: 1H-indole (62% activity left at 1.1 mM) [Weidner 1998]; 3'-demethylstaurosporine (69% activity at 1.1 mM) [Weidner 1998]; anthranilate (75% activity left at 1.1 mM) [Weidner 1998]; Indole-3-pyruvate (44% activity left at 1.1 mM) [Weidner 1998]; S-(5'-adenosyl)-L-homocysteine (strong inhibition, 8% activity left at 1.1 mM, probably competitive inhibition) [Weidner 1998]; tryptophan (64% activity left at 1.1 mM) [Weidner 1998]
Storage in Streptomyces longisporoflavus: 4°C, 6 days, 80% [Weidner 1998]
Purification in Streptomyces longisporoflavus: anion exchange chromatography, partial purification [Weidner 1998]

Protein in Lentzea albida: studied in [Yang 1999]
Natural substrates and products in Lentzea albida: S-adenosyl-L-methionine + 3'-demethylstaurosporine -> S-adenosyl-L-homocysteine + staurosporine [Yang 1999]
Inhibitors (-) in Lentzea albida: sinefungin (antiprotozoal antibiotic from Streptomyces griseolus, efficient inhibition with concentrations higher than 1 mg/100 ml) [Yang 1999]

References:
[Yang 1999] Yang, S.W.; Lin, L.J.; Cordell, G.A.; Wang, P.; Corley, D.G. O- and N-methylation in the biosynthesis of staurosporine (1999), J. Nat. Prod., 62, 1551-1553.
[Weidner 1998] Weidner, S.; Kittelmann, M.; Goeke, K.; Ghisalba, O.; Zähner, H. 3'-Demethoxy-3'hydroxystaurosporine O-methyltransferase from Streptomyces longisporoflavus catalyzing the last step in the biosynthesis of staurosporine (1998), J. Antibiot., 51, 697-682.